# TMEM63;Unknown_function
Organism: Homo sapiens
Source: Almen2009, classes

Members (3):
- TMEM63A, TMEM63B, TMEM63C